Triosephosphate isomerase (TPI1, UniProt P00942)

Organism: Saccharomyces cerevisiae S288C
EC: 5.3.1.1
Copies in the complex: 2

Reactions catalysed
Dihydroxyacetone phosphate <=> D-Glyceraldehyde 3-phosphate